Reaction: L-cysteine (MNXM738068) [side 1] + L-ornithine (MNXM741175) [side 2] = L-cysteine (MNXM738068) [side 2] + L-ornithine (MNXM741175) [side 1]
Mass and charge balanced. Transport between compartments.

The same reaction in each source database:
- BiGG: Ornithine [cytosol] + L-Cysteine [extracellular] = L-Cysteine [cytosol] + Ornithine [extracellular]
- VMH: L-cysteine [cytosol] + Ornithine [extracellular] => Ornithine [cytosol] + L-cysteine [extracellular]

Names: Amino Acid-Polyamine-Organocation (APC)
EC numbers: 2.A.3.8.15
Source identifiers: BiGG r2032, VMH r2032
MetaNetX MNXR105942
